# 2-octaprenyl-6-methoxyphenol hydroxylase (ubiH, UniProt P25534)

Organism: Escherichia coli K-12
EC: 1.14.13.-

## Function
Involved in oxidoreductase activity. Oxygenase that introduces the hydroxyl group at carbon four of 2-octaprenyl-6-methoxyphenol resulting in the formation of 2-octaprenyl-6-methoxy-1,4-benzoquinone.

## Reactions catalysed
Hydrogen Ion + NADPH + Oxygen + 2-methoxy-6-(all-trans-octaprenyl)phenol => Water + NADP +  2-methoxy-6-all trans-octaprenyl-2-methoxy-1,4-benzoquinol